Complex: NCOA3-RXRA complex
Species: Homo sapiens
Database: CORUM
Functions: nucleus; cellular response to retinoic acid
Drugs: Using GST pulldown experiments, electrophoretic mobility shift experiments and two-hybrid experiments, it was shown that alitretinoin (9-cis-retinoic acid) and bexarotene (LGD1069) increase formation of the NCOA3-RXRA complex (PMID: 9267036).
Cell line: CV-1 cells
Purification: two hybrid; gst pull down; electrophoretic mobility shift assay
Reference: PMID 9267036

Subunits (2):
- RXRA (retinoid X receptor alpha): Retinoic acid receptor RXR-alpha
- NCOA3 (nuclear receptor coactivator 3): Nuclear receptor coactivator 3
